Candidate Mus musculus genes, from OCR of the figure and alias matching: tb, Socs3, Stat6, Gata3

Caption: Model showing TAS2R-dependent modulation of progesterone (P4)’s role in protecting from pregnancy. P4 binds to TAS2Rs found in extravillous trophoblast (EVT) cells and enhances the release of progesterone-induced blocking factor (PIBF), perhaps via the canonical signalling cascade. This, subsequently binds to the PIBF receptor, which heterodimerises with the IL-4 receptor to activate the signal transducer and activator of transcription 6 (STAT6) transcription pathway for cytokine production by the type 2 T helper cells (Th2). On the type 1 T helper cells (Th1), PIBF acts to inhibit the STAT4 pathway by promoting interaction of suppressor of cytokine signalling 3 (SOCS-3) with the IL-12R receptor to attenuate Th1 cytokine production. Furthermore, PIBF inhibits the cytological activity (natural killer) of NK cells by blocking perforin and lytic enzyme degranulation. Finally, PIBF interacts with B cells, increasing the production of asymmetric antibodies. All this reduces cellular cytotoxicity and controls immunosuppression
Paper: An update on extra-oral bitter taste receptors. Tuzim Kamila, et al. J Transl Med. 2021;19:440. PMC8529754, F3
Pathway figure: An update on extra-oral bitter taste receptors
